Pathological features of tissues and cell populations during cancer cachexia
Pathological features of tissues and cell populations during cancer cachexia. Daniela Di Girolamo, et al. Cell Regen. 2022 Dec;11:15. PMC9021355, F2

Scheme of the most common signaling pathways active in muscle during cancer cachexia. Several signaling pathways are activated by pro-inflammatory cytokines and tumuor-derived molecules. Protein degradation, through ubiquitin-proteosome pathways, can be activated by Insulin-like growth factor 1 (IGF1)/AKT signaling, Tumor Necrosis alpha (TNFα)/ nuclear factor-KB (NF-KB) signaling, Interleukin1 (IL-1)/NF-KB signaling, Interleukin 6 (IL6)/ Janus kinase (JAK)- signal transducer and activator of transcription proteins (STAT) signaling. Other pathways involved in the activation of the ubiquitin-proteosome pathway are p38/ CCAAT Enhancer Binding Protein Beta (C/EBPβ) and SMAD2/3 signaling induced by TNF-like weak inducer of apoptosis (TWEAK), Interferon gamma (INFγ) and transforming growth factor beta (TGFβ). These pathways all converge to activate the muscle specific ubiquitin ligase Atrogin1 and MURF1 (muscle atrophy F-box protein (MAFBX) and muscle RING finger-containing protein 1 (MURF1)) that ubiquitinate myofibrillar protein, inducing their degradation. The autophagy pathway can also be activated by STAT, SMAD2/3 p38 signaling pathways. Insulin-like growth factor 1 (IGF1), which normally stimulates protein synthesis via AKT and mTOR, is decreased during cachexia. These pathways are generally active in skeletal muscle. The activation of the TNFα/ NF-KB dependent ubiquitin–proteasome pathway is also active in cardiac muscle. Also, the autophagy pathway is activated in cardiac muscle

Candidate Homo sapiens genes, from OCR of the figure and alias matching: P4HB, IGF1, IRS1, PHGDH, FOXO1, FOXO3, F3, MTOR, IL6, LIF, SMAD2, SMAD3
